Pathway: tetrahydrofolate interconversion
Organism: Frankia alni (strain DSM 45986 / CECT 9034 / ACN14a)

Class: One-carbon metabolism

Member: Bifunctional protein FolD 1, gene folD1 (FRAAL2298), UniProt Q0RNE2, EC 1.5.1.5, 3.5.4.9
  (6R)-5,10-methylene-5,6,7,8-tetrahydrofolate + NADP(+) = (6R)-5,10-methenyltetrahydrofolate + NADPH [RHEA:22812]
  (6R)-5,10-methenyltetrahydrofolate + H2O = (6R)-10-formyltetrahydrofolate + H(+) [RHEA:23700]
  Evidence for the pathway: by sequence model
Member: Bifunctional protein FolD 2, gene folD2 (FRAAL4216), UniProt Q0RI14, EC 1.5.1.5, 3.5.4.9
  (6R)-5,10-methylene-5,6,7,8-tetrahydrofolate + NADP(+) = (6R)-5,10-methenyltetrahydrofolate + NADPH [RHEA:22812]
  (6R)-5,10-methenyltetrahydrofolate + H2O = (6R)-10-formyltetrahydrofolate + H(+) [RHEA:23700]
  Function: Catalyzes the oxidation of 5,10-methylenetetrahydrofolate to 5,10-methenyltetrahydrofolate and then the hydrolysis of 5,10-methenyltetrahydrofolate to 10-formyltetrahydrofolate.
  Evidence for the pathway: by sequence model
